Pathway figure: Secondary Metabolites Produced by the Blue-Cheese Ripening Mold Penicillium roqueforti; Biosynthesis and Regulation Mechanisms
Paper: Secondary Metabolites Produced by the Blue-Cheese Ripening Mold Penicillium roqueforti; Biosynthesis and Regulation Mechanisms. Renato Chávez, et al. J Fungi (Basel). 2023 Apr;9(4):459. PMC10144355, F2

Caption: Biosynthesis of Roquefortine C/meleagrin: (a) Roquefortine C biosynthetic gene cluster in P. roqueforti. The pseudogene is indicated as a black box; (b) Roquefortine C/meleagrin biosynthetic pathway in P. roqueforti and P. chrysogenum. The late reactions only present in P. chrysogenum are included within a shaded box, whereas side reactions suggested to involve the gmt-encoded methyltransferase and leading to the formation of minor methylated derivatives (e.g., roquefortine F) in P. roqueforti, are indicated between blue parentheses. Adapted from [].
